Pathway: L-isoleucine biosynthesis
Organism: Oceanobacillus iheyensis (strain DSM 14371 / CIP 107618 / JCM 11309 / KCTC 3954 / HTE831)

Class: Amino-acid biosynthesis

Sub-pathway: L-isoleucine from 2-oxobutanoate
Step 2 of 4: Ketol-acid reductoisomerase (NADP(+)), gene ilvC (OB2621), UniProt Q8EN66, EC 1.1.1.86
  (2R)-2,3-dihydroxy-3-methylbutanoate + NADP(+) = (2S)-2-acetolactate + NADPH + H(+) [RHEA:22068]
  (2R,3R)-2,3-dihydroxy-3-methylpentanoate + NADP(+) = (S)-2-ethyl-2-hydroxy-3-oxobutanoate + NADPH + H(+) [RHEA:13493]
  Cofactors: Mg(2+)
  Evidence for the pathway: by sequence model
Step 3 of 4: Dihydroxy-acid dehydratase, gene ilvD (OB2624), UniProt Q8EN63, EC 4.2.1.9
  (2R)-2,3-dihydroxy-3-methylbutanoate => 3-methyl-2-oxobutanoate + H2O [RHEA:24809]
  (2R,3R)-2,3-dihydroxy-3-methylpentanoate => (S)-3-methyl-2-oxopentanoate + H2O [RHEA:27694]
  Cofactors: [2Fe-2S] cluster, Mg(2+)
  Evidence for the pathway: by sequence model
